Arginine metabolism in an organism that the file does not name
Subsystem of OptFlux repository model iAP358, a genome-scale metabolic model of an organism that the file does not name. It holds 13 reactions.

1. arcC1 (arcC1_1)
   ADP + carbamoyl phosphate ⇌ CO2 + ATP + NH3  (cytoplasm)

2. arcC3 (arcC3_1)
   ADP + carbamoyl phosphate ⇌ CO2 + ATP + NH3  (cytoplasm)

3. arcC2 (arcC2_1)
   ADP + carbamoyl phosphate ⇌ CO2 + ATP + NH3  (cytoplasm)

4. argJ (argJ_1)
   acetyl-CoA + L-glutamate → N-acetyl-L-glutamate + coenzyme A  (cytoplasm)

5. argB (argB_1)
   N-acetyl-L-glutamate + ATP → ADP + N-acetyl-5-glutamyl phosphate  (cytoplasm)

6. argC (argC_1)
   H(+) + N-acetyl-5-glutamyl phosphate + NADPH ⇌ N-acetyl-L-glutamate 5-semialdehyde + NADP(+) + phosphate  (cytoplasm)

7. argD (argD_1)
   N-acetyl-L-glutamate 5-semialdehyde + L-glutamate ⇌ 2-oxoglutarate + N2-acetyl-L-ornithine  (cytoplasm)

8. argE (argE_1)
   H2O + N2-acetyl-L-ornithine → acetate + L-ornithine  (cytoplasm)

9. argF (argF_1)
   L-ornithine + carbamoyl phosphate ⇌ L-citrulline + phosphate  (cytoplasm)

10. argG (argG_1)
   ATP + L-citrulline + L-aspartate → L-argininosuccinate + AMP + diphosphate  (cytoplasm)

11. argH (argH_1)
   L-argininosuccinate ⇌ L-arginine + fumarate  (cytoplasm)

12. arcA (arcA_1)
   L-arginine + H2O → L-citrulline + NH3  (cytoplasm)

13. argJ (argJ_2)
   N2-acetyl-L-ornithine + L-glutamate → N-acetyl-L-glutamate + L-ornithine  (cytoplasm)